chlorobenzene degradation

2 reactions in ModelSEED biochemistry, ordered through shared intermediates.

1. R06856 (rxn04671): NADH + O2 + H+ + Chlorobenzene => NAD + 3-Chloro-cis-1,2-dihydroxycyclohexa-3,5-diene. EC 1.14.12.-
2. cis-1,2-dihydrobenzene-1,2-diol:NAD+ oxidoreductase (rxn04672): NADH + H+ + 3-Chlorocatechol => NAD + 3-Chloro-cis-1,2-dihydroxycyclohexa-3,5-diene. EC 1.3.1.19

Classes: Chlorobenzene Degradation; Chloroaromatic Compound Degradation; Chlorinated Compound Degradation; Aromatic Compound Degradation; Degradation/Utilization/Assimilation